Organism: Escherichia coli O6:H1 (strain CFT073 / ATCC 700928 / UPEC)

Sub-pathway: 3-deoxy-D-manno-octulosonate from D-ribulose 5-phosphate
Step 1 of 3: Arabinose 5-phosphate isomerase KdsD, gene kdsD (c3957), UniProt Q8FD73, EC 5.3.1.13
  D-arabinose 5-phosphate = D-ribulose 5-phosphate [RHEA:23104]
  Function: Involved in the biosynthesis of 3-deoxy-D-manno-octulosonate (KDO), a unique 8-carbon sugar component of lipopolysaccharides (LPSs). Catalyzes the reversible aldol-ketol isomerization between D-ribulose 5-phosphate (Ru5P) and D-arabinose 5-phosphate (A5P) (By similarity).
Step 2 of 3: 2-dehydro-3-deoxyphosphooctonate aldolase, gene kdsA (c1674), UniProt Q8FHZ8, EC 2.5.1.55
  D-arabinose 5-phosphate + phosphoenolpyruvate + H2O = 3-deoxy-alpha-D-manno-2-octulosonate-8-phosphate + phosphate [RHEA:14053]
  Location: Cytoplasm
  Evidence for the pathway: by sequence model
Step 3 of 3: 3-deoxy-D-manno-octulosonate 8-phosphate phosphatase KdsC, gene kdsC (c3958), UniProt P67653, EC 3.1.3.45
  3-deoxy-alpha-D-manno-2-octulosonate-8-phosphate + H2O = 3-deoxy-alpha-D-manno-oct-2-ulosonate + phosphate [RHEA:11500] PMID:19726684
  Cofactors: Mg(2+)
  Function: Catalyzes the hydrolysis of 3-deoxy-D-manno-octulosonate 8-phosphate (KDO 8-P) to 3-deoxy-D-manno-octulosonate (KDO) and inorganic phosphate.
  Evidence for the pathway: by similarity

Pathway: 3-deoxy-D-manno-octulosonate biosynthesis (carbohydrate biosynthesis) in Escherichia coli O6:H1 (strain CFT073 / ATCC 700928 / UPEC).
